Mevinphos
Rattus norvegicus, Comparative Toxicogenomics Database, MeSH D008799

Mevinphos results in increased expression of protein:
- Agtr1a, Agtr2 (PMID 23824088)
- Hspa9, Hspd1 (PMID 17150954)
- Nos1, Nos2 (PMID 15111025)
- Cep55 (PMID 25449601)
- Hmox1 (PMID 19333137)
- Prkg1 (PMID 15617736)
- Uchl1 (PMID 15545831)

Mevinphos results in increased expression of mRNA:
- Agtr1a, Agtr2 (PMID 23824088)
- Nos1, Nos2 (PMID 15111025)
- Cep55 (PMID 25449601)
- Hspd1 (PMID 17150954)
- Prkg1 (PMID 28601397)

Mevinphos results in increased phosphorylation of protein:
- Atf2, Jun, Map2k4, Map2k6 (PMID 23157661)
- Akt1 (PMID 25449601)
- Pik3r1 (PMID 24462917)

Mevinphos results in increased activity of protein:
- Chrm2, Chrm4 (PMID 17395621)
- Nos1, Nos2 (PMID 15617736)
- Casp3 (PMID 17150954)
- Rela (PMID 24462917)

Mevinphos affects the expression of protein:
- Bax, Bcl2 (PMID 17150954)

Mevinphos results in decreased activity of protein:
- Ache (PMID 21251949)

Mevinphos results in increased expression of:
- Nos2 (PMID 25449601)

Interactions in context:
- [Mevinphos results in increased activity of AGTR1A protein] promotes the reaction [NOX1 protein results in increased abundance of Superoxides] (PMID 23824088)
- [Mevinphos results in increased activity of AGTR2 protein] which results in increased abundance of Peroxynitrous Acid (PMID 23824088)
- 2-(4-morpholinyl)-8-phenyl-4H-1-benzopyran-4-one inhibits the reaction [Mevinphos results in increased activity of and results in increased phosphorylation of AKT1 protein] (PMID 24462917)
- AKT1 protein modified form affects the reaction [Mevinphos results in increased activity of RELA protein] (PMID 24462917)
- Mevinphos results in increased activity of and results in increased phosphorylation of AKT1 protein (PMID 24462917)
- PI103 inhibits the reaction [Mevinphos results in increased activity of and results in increased phosphorylation of AKT1 protein] (PMID 24462917)
- Wortmannin inhibits the reaction [Mevinphos results in increased activity of and results in increased phosphorylation of AKT1 protein] (PMID 24462917)
- ARNT protein affects the reaction [Mevinphos results in increased expression of NOS1 protein] (PMID 21390240)
- ARNT protein affects the reaction [Mevinphos results in increased expression of PRKG1 protein] (PMID 21390240)
- Mevinphos promotes the reaction [HIF1A protein binds to ARNT protein] (PMID 21390240)
- HSPD1 protein affects the reaction [Mevinphos affects the expression of BAX protein] (PMID 17150954)
- Mevinphos promotes the reaction [HSPD1 protein binds to BAX protein] (PMID 17150954)
- HSPD1 protein affects the reaction [Mevinphos affects the expression of BCL2 protein] (PMID 17150954)
- Mevinphos affects the reaction [HSPD1 protein binds to BCL2 protein] (PMID 17150954)
- HSPD1 protein affects the reaction [Mevinphos results in increased activity of CASP3 protein] (PMID 17150954)
- HIF1A protein affects the reaction [Mevinphos results in increased expression of HMOX1 protein] (PMID 19333137)
- HIF1A protein affects the reaction [Mevinphos results in increased expression of NOS1 protein] (PMID 21390240)
- HIF1A protein affects the reaction [Mevinphos results in increased expression of PRKG1 protein] (PMID 21390240)
- Mevinphos promotes the reaction [HIF1A protein binds to SUMO1 protein] (PMID 21390240)
- Mevinphos results in increased expression of and affects the localization of HIF1A protein (PMID 21390240)
- Mevinphos results in increased expression of and results in increased activity of HIF1A protein (PMID 19333137)
- SUMO1 protein affects the reaction [Mevinphos results in increased expression of and results in increased activity of HIF1A protein] (PMID 21390240)
- UBE2I protein affects the reaction [Mevinphos results in increased expression of and results in increased activity of HIF1A protein] (PMID 21390240)
- HSPD1 protein affects the reaction [Mevinphos results in increased expression of NOS1 protein] (PMID 17150954)
- HSPD1 protein affects the reaction [Mevinphos results in increased expression of NOS2 protein] (PMID 17150954)
- HSPD1 protein affects the reaction [Mevinphos results in increased expression of PRKG1 protein] (PMID 17150954)
- methoctramine inhibits the reaction [Mevinphos affects the localization of and affects the activity of NFKB1 protein] (PMID 17395621)
- Mevinphos affects the localization of and affects the activity of NFKB1 protein (PMID 17395621)
- Tropicamide inhibits the reaction [Mevinphos affects the localization of and affects the activity of NFKB1 protein] (PMID 17395621)
- KT 5720 inhibits the reaction [Mevinphos results in increased expression of NOS1 protein] (PMID 17438462)
- methoctramine inhibits the reaction [Mevinphos results in increased expression of NOS1 protein] (PMID 17395621)
- N-(2-(4-bromocinnamylamino)ethyl)-5-isoquinolinesulfonamide inhibits the reaction [Mevinphos results in increased expression of NOS1 protein] (PMID 17438462)
- Tropicamide inhibits the reaction [Mevinphos results in increased expression of NOS1 protein] (PMID 17395621)
- 2-(4-morpholinyl)-8-phenyl-4H-1-benzopyran-4-one inhibits the reaction [Mevinphos results in increased expression of NOS2 protein] (PMID 24462917)
- methoctramine inhibits the reaction [Mevinphos results in increased expression of NOS2 protein] (PMID 17395621)
- PTEN protein inhibits the reaction [Mevinphos results in increased expression of NOS2 mRNA] (PMID 28601397)
- PTEN protein inhibits the reaction [Mevinphos results in increased expression of NOS2 protein] (PMID 28601397)
- triciribine inhibits the reaction [Mevinphos results in increased expression of NOS2 protein] (PMID 24462917)
- Tropicamide inhibits the reaction [Mevinphos results in increased expression of NOS2 protein] (PMID 17395621)
- Wortmannin inhibits the reaction [Mevinphos results in increased expression of NOS2 protein] (PMID 24462917)
- PIK3R1 protein affects the reaction [Mevinphos results in increased activity of RELA protein] (PMID 24462917)
- 1H-(1,2,4)oxadiazolo(4,3-a)quinoxalin-1-one inhibits the reaction [Mevinphos results in increased expression of PRKG1 protein] (PMID 15617736)
- 7-nitroindazole inhibits the reaction [Mevinphos results in increased expression of PRKG1 protein] (PMID 15617736)
- Mevinphos results in increased activity of and results in decreased oxidation of PTEN protein (PMID 28601397)
- methoctramine inhibits the reaction [Mevinphos affects the localization of and affects the activity of RELA protein] (PMID 17395621)
- Mevinphos affects the localization of and affects the activity of RELA protein (PMID 17395621)
- triciribine inhibits the reaction [Mevinphos results in increased activity of RELA protein] (PMID 24462917)
- Tropicamide inhibits the reaction [Mevinphos affects the localization of and affects the activity of RELA protein] (PMID 17395621)
- Wortmannin inhibits the reaction [Mevinphos results in increased activity of RELA protein] (PMID 24462917)
- Mevinphos results in increased expression of and results in increased activity of UBE2I protein (PMID 21390240)
- Cycloheximide inhibits the reaction [Mevinphos results in increased expression of UCHL1 protein] (PMID 15545831)
- Dactinomycin inhibits the reaction [Mevinphos results in increased expression of UCHL1 protein] (PMID 15545831)

Effects on cell and tissue processes:
- Mevinphos results in increased activation of protein kinase B activity, in Medulla Oblongata (PMID 28601397)
- PTEN protein inhibits the reaction [Mevinphos results in increased activation of protein kinase B activity], in Medulla Oblongata (PMID 28601397)
- HSPD1 protein affects the reaction [Mevinphos results in increased apoptotic DNA fragmentation], in Medulla Oblongata (PMID 17150954)
- Mevinphos results in increased apoptotic DNA fragmentation, in Medulla Oblongata (PMID 17150954)
- Mevinphos results in increased detection of hypoxia, in Medulla Oblongata (PMID 21390240)
- Mevinphos results in decreased excitation of vasomotor center by baroreceptor signaling, in Medulla Oblongata (PMID 28601397)
- PTEN protein promotes the reaction [Mevinphos results in decreased excitation of vasomotor center by baroreceptor signaling], in Medulla Oblongata (PMID 28601397)
- VO-OHpic inhibits the reaction [Mevinphos results in decreased excitation of vasomotor center by baroreceptor signaling], in Medulla Oblongata (PMID 28601397)
- Mevinphos results in increased negative regulation of systemic arterial blood pressure, in Cardiovascular System (PMID 28601397)
- PTEN protein inhibits the reaction [Mevinphos results in increased negative regulation of systemic arterial blood pressure], in Cardiovascular System (PMID 28601397)
- VO-OHpic promotes the reaction [Mevinphos results in increased negative regulation of systemic arterial blood pressure], in Cardiovascular System (PMID 28601397)
- 1H-(1,2,4)oxadiazolo(4,3-a)quinoxalin-1-one inhibits the reaction [Mevinphos affects nervous system process involved in regulation of systemic arterial blood pressure], in Cardiovascular System (PMID 15617736)
- 5,10,15,20-tetrakis(N-methyl-4'-pyridyl)porphyrinato-iron(III) inhibits the reaction [Mevinphos affects nervous system process involved in regulation of systemic arterial blood pressure], in Cardiovascular System (PMID 15617736)
- 8-bromoguanosino-3',5'-cyclic monophosphorothioate inhibits the reaction [Mevinphos affects nervous system process involved in regulation of systemic arterial blood pressure], in Cardiovascular System (PMID 15617736)
- Cysteine inhibits the reaction [Mevinphos affects nervous system process involved in regulation of systemic arterial blood pressure], in Cardiovascular System (PMID 15617736)
- KT 5823 inhibits the reaction [Mevinphos affects nervous system process involved in regulation of systemic arterial blood pressure], in Cardiovascular System (PMID 15617736)
- manganese(III)-tetrakis(4-benzoic acid)porphyrin inhibits the reaction [Mevinphos affects nervous system process involved in regulation of systemic arterial blood pressure], in Cardiovascular System (PMID 15617736)
- Mevinphos affects nervous system process involved in regulation of systemic arterial blood pressure, in Cardiovascular System (PMID 15617736)
- Mevinphos results in increased nitric oxide-cGMP-mediated signaling pathway, in Medulla Oblongata (PMID 15617736)
- 2-(4-morpholinyl)-8-phenyl-4H-1-benzopyran-4-one inhibits the reaction [[Mevinphos affects nitric oxide metabolic process] which results in increased abundance of 3-nitrotyrosine], in Medulla Oblongata (PMID 24462917)
- HSPD1 protein affects the reaction [[Mevinphos affects nitric oxide metabolic process] which results in increased abundance of 3-nitrotyrosine], in Medulla Oblongata (PMID 17150954)
- Mevinphos affects nitric oxide metabolic process, in Medulla Oblongata (PMID 17150954, 21390240, 24462917)
- [Mevinphos affects nitric oxide metabolic process] which results in increased abundance of 3-nitrotyrosine, in Medulla Oblongata (PMID 17150954, 21390240, 24462917)
- triciribine inhibits the reaction [[Mevinphos affects nitric oxide metabolic process] which results in increased abundance of 3-nitrotyrosine], in Medulla Oblongata (PMID 24462917)
- Wortmannin inhibits the reaction [[Mevinphos affects nitric oxide metabolic process] which results in increased abundance of 3-nitrotyrosine], in Medulla Oblongata (PMID 24462917)
- 5,10,15,20-tetrakis(N-methyl-4'-pyridyl)porphyrinato-iron(III) inhibits the reaction [Mevinphos promotes the reaction [Peroxynitrous Acid results in increased peptidyl-tyrosine modification]], in Medulla Oblongata (PMID 15617736)
- Cysteine inhibits the reaction [Mevinphos promotes the reaction [Peroxynitrous Acid results in increased peptidyl-tyrosine modification]], in Medulla Oblongata (PMID 15617736)
- manganese(III)-tetrakis(4-benzoic acid)porphyrin inhibits the reaction [Mevinphos promotes the reaction [Peroxynitrous Acid results in increased peptidyl-tyrosine modification]], in Medulla Oblongata (PMID 15617736)
- Mevinphos promotes the reaction [Peroxynitrous Acid results in increased peptidyl-tyrosine modification], in Medulla Oblongata (PMID 15617736)
- S-methylisothiopseudouronium inhibits the reaction [Mevinphos promotes the reaction [Peroxynitrous Acid results in increased peptidyl-tyrosine modification]], in Medulla Oblongata (PMID 15617736)
- Mevinphos results in increased positive regulation of nitric oxide biosynthetic process, in Medulla Oblongata (PMID 15617736)
- Mevinphos results in increased positive regulation of phosphatidylinositol 3-kinase activity, in Medulla Oblongata (PMID 28601397)
- PTEN protein inhibits the reaction [Mevinphos results in increased positive regulation of phosphatidylinositol 3-kinase activity], in Medulla Oblongata (PMID 28601397)
- Mevinphos results in increased positive regulation of reactive oxygen species biosynthetic process, in Medulla Oblongata (PMID 15617736)
- [Mevinphos results in increased positive regulation of reactive oxygen species biosynthetic process] which results in increased abundance of Peroxynitrous Acid, in Medulla Oblongata (PMID 15617736)
- [Mevinphos results in increased abundance of Peroxynitrous Acid] which results in increased protein oxidation, in Medulla Oblongata (PMID 28601397)
- PTEN protein inhibits the reaction [[Mevinphos results in increased abundance of Peroxynitrous Acid] which results in increased protein oxidation], in Medulla Oblongata (PMID 28601397)
- Mevinphos results in increased protein sumoylation, in Medulla Oblongata (PMID 21390240)
- 2-(4-morpholinyl)-8-phenyl-4H-1-benzopyran-4-one inhibits the reaction [Mevinphos affects regulation of blood pressure], in Medulla Oblongata (PMID 24462917)
- AKT1 protein modified form affects the reaction [Mevinphos affects regulation of blood pressure], in Medulla Oblongata (PMID 24462917)
- ARNT protein affects the reaction [Mevinphos affects regulation of blood pressure], in Medulla Oblongata (PMID 19333137, 21390240)
- Cycloheximide affects the reaction [Mevinphos affects regulation of blood pressure], in Medulla Oblongata (PMID 15545831)
- Dactinomycin affects the reaction [Mevinphos affects regulation of blood pressure], in Medulla Oblongata (PMID 15545831)
- HIF1A protein affects the reaction [Mevinphos affects regulation of blood pressure], in Medulla Oblongata (PMID 19333137, 21390240)
- HMOX1 protein affects the reaction [Mevinphos affects regulation of blood pressure], in Medulla Oblongata (PMID 19333137)
- HSPD1 protein affects the reaction [Mevinphos affects regulation of blood pressure], in Medulla Oblongata (PMID 17150954)
- Mevinphos affects regulation of blood pressure, in Medulla Oblongata (PMID 15545831, 17150954, 19333137)
- PI103 inhibits the reaction [Mevinphos affects regulation of blood pressure], in Medulla Oblongata (PMID 24462917)
- PIK3R1 protein affects the reaction [Mevinphos affects regulation of blood pressure], in Medulla Oblongata (PMID 24462917)
- SUMO1 protein affects the reaction [Mevinphos affects regulation of blood pressure], in Medulla Oblongata (PMID 21390240)
- triciribine inhibits the reaction [Mevinphos affects regulation of blood pressure], in Medulla Oblongata (PMID 24462917)
- UBE2I protein affects the reaction [Mevinphos affects regulation of blood pressure], in Medulla Oblongata (PMID 21390240)
- UCHL1 protein affects the reaction [Mevinphos affects regulation of blood pressure], in Medulla Oblongata (PMID 15545831)
- Wortmannin inhibits the reaction [Mevinphos affects regulation of blood pressure], in Medulla Oblongata (PMID 24462917)
- Mevinphos results in decreased regulation of vascular associated smooth muscle contraction, in Femoral Artery (PMID 28601397)
- PTEN protein promotes the reaction [Mevinphos results in decreased regulation of vascular associated smooth muscle contraction], in Medulla Oblongata (PMID 28601397)
- VO-OHpic inhibits the reaction [Mevinphos results in decreased regulation of vascular associated smooth muscle contraction], in Femoral Artery (PMID 28601397)
